Tetraspanins: Novel Molecular Regulators of Gastric Cancer
Tetraspanins: Novel Molecular Regulators of Gastric Cancer. Yue Deng, et al. Front Oncol. 2021;11:702510. PMC8250138, F2

Tetraspanins that suppress gastric cancer cell proliferation and lead to apoptosis. CD81 acts as a pro-apoptotic effector through inducing a G1 cell cycle arrest and inhibiting the phosphorylation of p38 MAPK. CD82 suppresses the EGFR/ERK1/2-MMP7 signaling pathway to represses gastric cancer invasion. TSPAN9 inhibits the ERK1/2 pathway to downregulate the expression of MMP-9 and uPA and inhibits the FAK-RAS-ERK1/2 signal pathway to repress invasion of gastric cancer cells. TSPAN5 suppresses the tumor proliferation via increasing the expression of p27/p15 and decreasing the expression of cyclin D1, CDK4, pRB, and E2F1 to control cell cycle transition.

Automatic matches of the figure's words to Homo sapiens gene names (unchecked): CD81, TSPAN5, CD82, EGFR, TSPAN9, E2F1, CDK4
Automatic matches of the figure's words to Mus musculus gene names (unchecked): Cd81, Tspan5, Cd82, Egfr, Tspan9, E2f1, Cdk4
